Caption: Strigolactone (SL) biosynthesis and proposed model of SL–JA crosstalk during the wound response in Arabidopsis thaliana. A Simplified scheme of the SL biosynthetic pathway. MAX3 (CCD7) is a carotenoid cleavage dioxygenase that converts 9-cis-β-carotene into 9-cis-β-apo-10′-carotenal, a key precursor of carlactone. The max3-9 mutant used in this study lacks functional CCD7 and is therefore deficient in SL production. B Proposed model of SL-JA crosstalk during the wound response. Mechanical injury triggers SL-dependent activation of a jasmonic acid (JA) burst, which promotes degradation of JAZ1 (JASMONATE ZIM-DOMAIN PROTEIN 1), a key repressor of JA signalling. This releases a set of JA-responsive TFs, including ZAT10 and ZAT12 (ZINC FINGER OF ARABIDOPSIS THALIANA 10/12), ERF5 (ETHYLENE RESPONSE FACTOR 5), and ORA47 (OCTADECANOID-RESPONSIVE ARABIDOPSIS AP2/ERF 47). These TFs activate expression of genes associated with defence, including LOX (LIPOXYGENASE), AOC (ALLENE OXIDE CYCLASE), and OPR (12-OXOPHYTODIENOATE REDUCTASE), as well as genes involved in regeneration and ROS balance, such as WIND1 (WOUND-INDUCED DEDIFFERENTIATION 1) and WOX11 (WUSCHEL-RELATED HOMEOBOX 11). Together, these pathways promote effective tissue repair and the re-establishment of redox homeostasis following mechanical damage
Paper: Strigolactones modulate jasmonate-dependent transcriptional reprogramming during wound signalling in Arabidopsis. Marek Marzec, et al. J Appl Genet. 2025 Sep 9;66(4). PMC12605546, F4
Pathway figure: Strigolactone (SL) biosynthesis and proposed model of SL–JA crosstalk during the wound response in Arabidopsis thaliana
